A human gene variant entry

Variations:
* mutations; OmimVar: 603109

Networks:
* TGFB signaling (nt06507)

Diseases:
* Loeys-Dietz syndrome (H00800)

The variant described above: SMAD3 mutation
KEGG variant 4088v1, Homo sapiens
Type: Loss of function
Gene: SMAD3  SMAD family member 3

References:
* Takeda N et al. TGF-beta Signaling-Related Genes and Thoracic Aortic Aneurysms and Dissections. Int J Mol Sci 19:E2125 (2018) PMID:30037098
